Organism: Homo sapiens

## Subunits
F-box/WD repeat-containing protein 1A (BTRC, UniProt Q9Y297). Substrate recognition component of a SCF (SKP1-CUL1-F-box protein) E3 ubiquitin-protein ligase complex which mediates the ubiquitination and subsequent proteasomal degradation of target proteins. Recognizes and binds to phosphorylated target proteins. SCF(BTRC) mediates the ubiquitination of CTNNB1 and participates in Wnt signaling. SCF(BTRC) mediates the ubiquitination of NFKBIA, NFKBIB and NFKBIE; the degradation frees the associated NFKB1 to translocate into the nucleus and to activate transcription. Ubiquitination of NFKBIA occurs at 'Lys-21' and 'Lys-22'. SCF(BTRC) mediates the ubiquitination of phosphorylated NFKB1/nuclear factor NF-kappa-B p105 subunit, ATF4, CDC25A, DLG1, FBXO5, PER1, SMAD3, SMAD4, SNAI1 and probably NFKB2. Has an essential role in the control of the clock-dependent transcription via degradation of phosphorylated PER1 and PER2. May be involved in ubiquitination and subsequent proteasomal degradation through a DBB1-CUL4 E3 ubiquitin-protein ligase. Required for activation of NFKB-mediated transcription by IL1B, MAP3K14, MAP3K1, IKBKB and TNF. Required for proteolytic processing of GLI3.
Cullin-1 (CUL1, UniProt Q13616). Core component of multiple cullin-RING-based SCF (SKP1-CUL1-F-box protein) E3 ubiquitin-protein ligase complexes, which mediate the ubiquitination of proteins involved in cell cycle progression, signal transduction and transcription. In the SCF complex, serves as a rigid scaffold that organizes the SKP1-F-box protein and RBX1 subunits. May contribute to catalysis through positioning of the substrate and the ubiquitin-conjugating enzyme. The E3 ubiquitin-protein ligase activity of the complex is dependent on the neddylation of the cullin subunit and exchange of the substrate recognition component is mediated by TIP120A/CAND1. The functional specificity of the SCF complex depends on the F-box protein as substrate recognition component. SCF(BTRC) and SCF(FBXW11) direct ubiquitination of CTNNB1 and participate in Wnt signaling. SCF(FBXW11) directs ubiquitination of phosphorylated NFKBIA. SCF(BTRC) directs ubiquitination of NFKBIB, NFKBIE, ATF4, SMAD3, SMAD4, CDC25A, FBXO5 and probably NFKB2. SCF(SKP2) directs ubiquitination of phosphorylated CDKN1B/p27kip and is involved in regulation of G1/S transition. SCF(SKP2) directs ubiquitination of ORC1, CDT1, RBL2, ELF4, CDKN1A, RAG2, FOXO1A, and probably MYC and TAL1. SCF(FBXW7) directs ubiquitination of cyclin E, NOTCH1 released notch intracellular domain (NICD), and probably PSEN1. SCF(FBXW2) directs ubiquitination of GCM1. SCF(FBXO32) directs ubiquitination of MYOD1. SCF(FBXO7) directs ubiquitination of BIRC2 and DLGAP5. SCF(FBXO33) directs ubiquitination of YBX1. SCF(FBXO1) directs ubiquitination of BCL6 and DTL but does not seem to direct ubiquitination of TP53. SCF(BTRC) mediates the ubiquitination of NFKBIA at 'Lys-21' and 'Lys-22'; the degradation frees the associated NFKB1-RELA dimer to translocate into the nucleus and to activate transcription. SCF(CCNF) directs ubiquitination of CCP110. SCF(FBXL3) and SCF(FBXL21) direct ubiquitination of CRY1 and CRY2. SCF(FBXO9) direct ubiquitination of TTI1 and TELO2. SCF(FBXO10) directs ubiquitination of BCL2.
F-box/WD repeat-containing protein 11 (FBXW11, UniProt Q9UKB1). Substrate recognition component of a SCF (SKP1-CUL1-F-box protein) E3 ubiquitin-protein ligase complex which mediates the ubiquitination and subsequent proteasomal degradation of target proteins. Probably recognizes and binds to phosphorylated target proteins. SCF(FBXW11) mediates the ubiquitination of phosphorylated CTNNB1 and participates in Wnt signaling. SCF(FBXW11) mediates the ubiquitination of phosphorylated NFKBIA, which degradation frees the associated NFKB1 to translocate into the nucleus and to activate transcription. SCF(FBXW11) mediates the ubiquitination of IFNAR1. Involved in the oxidative stress-induced a ubiquitin-mediated decrease in RCAN1. Mediates the degradation of CDC25A induced by ionizing radiation in cells progressing through S phase and thus may function in the intra-S-phase checkpoint. Has an essential role in the control of the clock-dependent transcription via degradation of phosphorylated PER1 and phosphorylated PER2. Is target of human immunodeficiency virus type 1 (HIV-1) protein VPU to polyubiquitinate and deplete BST2 from cells and antagonize its antiviral action.
NF-kappa-B inhibitor alpha (NFKBIA, UniProt P25963)
S-phase kinase-associated protein 1 (SKP1, UniProt P63208). Essential component of the SCF (SKP1-CUL1-F-box protein) ubiquitin ligase complex, which mediates the ubiquitination of proteins involved in cell cycle progression, signal transduction and transcription. In the SCF complex, serves as an adapter that links the F-box protein to CUL1. The functional specificity of the SCF complex depends on the F-box protein as substrate recognition component. SCF(BTRC) and SCF(FBXW11) direct ubiquitination of CTNNB1 and participate in Wnt signaling. SCF(FBXW11) directs ubiquitination of phosphorylated NFKBIA. SCF(BTRC) directs ubiquitination of NFKBIB, NFKBIE, ATF4, SMAD3, SMAD4, CDC25A, FBXO5 and probably NFKB2. SCF(SKP2) directs ubiquitination of phosphorylated CDKN1B/p27kip and is involved in regulation of G1/S transition. SCF(SKP2) directs ubiquitination of ORC1, CDT1, RBL2, ELF4, CDKN1A, RAG2, FOXO1A, and probably MYC and TAL1. SCF(FBXW7) directs ubiquitination of cyclin E, NOTCH1 released notch intracellular domain (NICD), and probably PSEN1. SCF(FBXW2) directs ubiquitination of GCM1. SCF(FBXO32) directs ubiquitination of MYOD1. SCF(FBXO7) directs ubiquitination of BIRC2 and DLGAP5. SCF(FBXO33) directs ubiquitination of YBX1. SCF(FBXO11) directs ubiquitination of BCL6 and DTL but does not seem to direct ubiquitination of TP53. SCF(BTRC) mediates the ubiquitination of NFKBIA at 'Lys-21' and 'Lys-22'; the degradation frees the associated NFKB1-RELA dimer to translocate into the nucleus and to activate transcription. SCF(CCNF) directs ubiquitination of CCP110. SCF(FBXL3) and SCF(FBXL21) direct ubiquitination of CRY1 and CRY2. SCF(FBXO9) direct ubiquitination of TTI1 and TELO2. SCF(FBXO10) direct ubiquitination of BCL2.

Enzyme or complex: Ubiquitin E3 ligase (NFKBIA, FBXW11, BTRC, CUL1, SKP1A)